Relations between molecules in a Homo sapiens pathway from PathBank.
These relations were computed from reaction records, so a cited paper may support only one of the underlying steps.

- ALAD catalyses a step that precedes the step catalysed by HMBS [PMID 457661, 2875434, 6769048, 7354069, 7354072, 10706561 and 4 more].
- ALAS1 catalyses a step that precedes the step catalysed by ALAD [PMID 457661, 2095458, 11032836].
- BLVRA catalyses a step that precedes the step catalysed by UGT2B11.
- FECH catalyses a step that precedes the step catalysed by CPOX, FLVCR2.
- FTMT catalyses a step that precedes the step catalysed by CPOX, FECH.
- HMBS catalyses a step that precedes the step catalysed by UROS [PMID 2875434, 3174619, 3805019, 6769048, 7354069, 7592565 and 2 more].
- HMOX1 catalyses a step that precedes the step catalysed by BLVRA [PMID 7656592, 7929092, 8117274, 8424666, 8631357, 9380736 and 7 more].
- UGT2B11 catalyses a step that precedes the step catalysed by GUSB.
- UROS catalyses a step that precedes the step catalysed by UROD [PMID 3015909, 3174619, 3805019, 6822570, 7592565, 8644733 and 3 more].
- succinyl-CoA is consumed under control of ALAS1.
- glycine is consumed under control of ALAS1 [PMID 2263504].
- protoporphyrin is consumed under control of FECH.
- protoporphyrinogen is consumed under control of PPOX.
- Each of uroporphyrinogen III, uroporphyrinogen I is consumed under control of UROD.
- coproporphyrinogen III is consumed under control of CPOX [PMID 19339664].
- preuroporphyrinogen is consumed under control of UROS.
- Each of bilirubin IXalpha, UDP-alpha-D-glucuronic acid is consumed under control of UGT2B11.
- biliverdin is consumed under control of BLVRA.
- porphobilinogen is consumed under control of HMBS.
- 2-trans,6-trans-farnesyl diphosphate is consumed under control of COX10.
- hydrogen donor is consumed under control of HMOX1.
- 5-aminolevulinic acid is consumed under control of ALAD [PMID 8687997, 30025905].
- ferroheme b is consumed under control of COX10; HMOX1 [PMID 16356137].
- dihydrogen is consumed under control of CPOX.
- bis(beta-glucosyluronic acid)bilirubin is consumed under control of GUSB.
- heme o is consumed under control of COX15.
- iron(2+) is consumed under control of FECH [PMID 3327432, 8276824, 11175906].
- iron(3+) is consumed under control of FTMT [PMID 2154449, 9162052, 9722559, 16405854].
- succinyl-CoA is used to produce 5-aminolevulinic acid.
- glycine is used to produce 5-aminolevulinic acid [PMID 2263504].
- protoporphyrin is used to produce dihydrogen, ferroheme b.
- protoporphyrinogen is used to produce hydrogen peroxide, protoporphyrin.
- uroporphyrinogen III is used to produce coproporphyrinogen III, uroporphyrin III.
- coproporphyrinogen III is used to produce coproporphyrin III, protoporphyrinogen.
- preuroporphyrinogen is used to produce uroporphyrinogen I, uroporphyrinogen III.
- Each of bilirubin IXalpha, UDP-alpha-D-glucuronic acid is used to produce UDP, bis(beta-glucosyluronic acid)bilirubin.
- biliverdin is used to produce bilirubin IXalpha.
- porphobilinogen is used to produce ammonia, preuroporphyrinogen.
- 2-trans,6-trans-farnesyl diphosphate is used to produce heme o.
- hydrogen donor is used to produce biliverdin, carbon monoxide, hydrogen acceptor, iron(2+).
- 5-aminolevulinic acid is used to produce porphobilinogen.
- ferroheme b is used to produce biliverdin, heme o, hydrogen acceptor; carbon monoxide, iron(2+) [PMID 16356137].
- dihydrogen is used to produce protoporphyrinogen.
- bis(beta-glucosyluronic acid)bilirubin is used to produce Urobilinogen, alcohol.
- heme o is used to produce ferroheme a.
- coproporphyrinogen I is used to produce coproporphyrin I [PMID 11281297].
- uroporphyrinogen I is used to produce uroporphyrin I; coproporphyrinogen I [PMID 17360334].
- iron(2+) is used to produce ferroheme b [PMID 7983009]; dihydrogen.
- iron(3+) is used to produce dihydrogen; iron(2+) [PMID 2154449, 9162052, 9722559, 11230685, 12755454, 16227996 and 6 more].
- ALAD controls production of porphobilinogen.
- ALAS1 controls production of 5-aminolevulinic acid [PMID 2263504].
- BLVRA controls production of bilirubin IXalpha.
- COX10 controls production of heme o.
- COX15 controls production of ferroheme a [PMID 12474143].
- CPOX controls production of protoporphyrinogen [PMID 11248690, 19339664].
- FECH controls production of dihydrogen, ferroheme b.
- FTMT controls production of dihydrogen; iron(2+) [PMID 2154449, 9162052, 9722559, 16405854].
- GUSB controls production of Urobilinogen, alcohol.
- HMBS controls production of ammonia, preuroporphyrinogen.
- HMOX1 controls production of biliverdin, hydrogen acceptor; carbon monoxide [PMID 9380736, 10467099, 11880364, 12783778, 15582353, 16356137 and 4 more]; iron(2+) [PMID 9380736, 10467099, 16356137, 19556236].
- PPOX controls production of protoporphyrin; hydrogen peroxide [PMID 8771201, 23467411].
- UGT2B11 controls production of UDP [PMID 8687483, 16258079]; bis(beta-glucosyluronic acid)bilirubin.
- UROD controls production of coproporphyrinogen I, coproporphyrinogen III.
- UROS controls production of uroporphyrinogen III.
- succinyl-CoA reacts with glycine.
- protoporphyrin reacts with iron(2+).
- coproporphyrinogen III reacts with dihydrogen.
- bilirubin IXalpha reacts with UDP-alpha-D-glucuronic acid.
- Each of 2-trans,6-trans-farnesyl diphosphate, hydrogen donor reacts with ferroheme b.
- FLVCR2 controls transport of the chemical ferroheme b.

Genes (16): ALAD, ALAS1, BLVRA, COX10, COX15, CPOX, FECH, FLVCR2, FTMT, GUSB, HMBS, HMOX1, PPOX, UGT2B11, UROD, UROS
Small molecules (34): 2-trans,6-trans-farnesyl diphosphate; 5-aminolevulinic acid; UDP; UDP-alpha-D-glucuronic acid; Urobilinogen; alcohol; ammonia; bilirubin IXalpha; biliverdin; bis(beta-glucosyluronic acid)bilirubin; carbon monoxide; coproporphyrin I; coproporphyrin III; coproporphyrinogen I; coproporphyrinogen III; dihydrogen; ferroheme a; ferroheme b; glycine; heme o; hydrogen acceptor; hydrogen donor; hydrogen peroxide; iron(2+); iron(3+); porphobilinogen; preuroporphyrinogen; protoporphyrin; protoporphyrinogen; succinyl-CoA; uroporphyrin I; uroporphyrin III; uroporphyrinogen I; uroporphyrinogen III

Pathway: Congenital Erythropoietic Porphyria (CEP) or Gunther Disease